MNXR151611: Acyl-coenzyme A oxidase

Reaction: trans-2-C16-CoA (MNXM5956) + H2O (WATER) = 3-hydroxy-C16-CoA (MNXM6805)
Not balanced or not checked.

The same reaction in each source database:
- ModelSEED rxn12958 (Acyl-coenzyme A oxidase; FOX1_2): H2O + trans-2-C16-CoA = 3-hydroxy-C16-CoA
